protochlorophyllide reductase
KEGG ortholog K00218
Symbol: por
EC: 1.3.1.33

Reactions catalysed
Chlorophyllide + NADP+ <=> Protochlorophyllide + NADPH + H+ (R03845)
Divinyl chlorophyllide a + NADP+ <=> Divinylprotochlorophyllide + NADPH + H+ (R06286)

Pathways
Porphyrin metabolism (map00860)
Metabolic pathways (map01100)
Biosynthesis of secondary metabolites (map01110)

Functional classification
Enzymes > 1. Oxidoreductases > 1.3  Acting on the CH-CH group of donors > 1.3.1  With NAD+ or NADP+ as acceptor > 1.3.1.33  protochlorophyllide reductase

Genes in model organisms
Arabidopsis thaliana (thale cress): POR_C, PORB, PORA
Oryza sativa japonica (Japanese rice): OsJ_16634, PORB
Synechocystis sp. PCC 6803: pcr

Cross-references
COG: COG1028
GO: 0016630

References
Armstrong GA et al. Identification of NADPH:protochlorophyllide oxidoreductases A and B: a branched pathway for light-dependent chlorophyll biosynthesis in Arabidopsis thaliana. Plant Physiol 108:1505-17 (1995) PMID:7659751
Suzuki JY and Bauer CE. A prokaryotic origin for light-dependent chlorophyll biosynthesis of plants. Proc Natl Acad Sci U S A 92:3749-53 (1995) PMID:7731978
